chondroitin sulfate E (GalNAc4,6diS-GlcA), precursor 3 (Homo sapiens): relations recorded in Recon X
The pairs below are inferred automatically from reactions and complexes. Any citations are for those, not for the pair itself.

chondroitin sulfate E (GalNAc4,6diS-GlcA), precursor 3 is produced from UDP-alpha-D-glucuronate(3-) [PMID 11514575, 12145278, 12512856, 12716890, 12761225, 12907687].
chondroitin sulfate E (GalNAc4,6diS-GlcA), precursor 3 is used to produce UDP(3-) [PMID 11514575, 11788602, 12163485, 12446672, 12512856, 12716890 and 2 more].
chondroitin sulfate E (GalNAc4,6diS-GlcA), precursor 3 reacts with UDP-N-acetyl-alpha-D-glucosamine(2-) [PMID 11514575, 11788602, 12163485, 12446672, 12512856, 12716890 and 2 more].